Reaction: H2O + 3-Nitrophenyl-beta-D-xylopyranoside <-> D-Xylose + 3-Nitrophenol (SABIO-RK)
MetaNetX Reaction: MNXR133431

Geobacillus stearothermophilus: xylan 1,4-beta-xylosidase (EC 3.2.1.37), xynB2 (Q09LZ0). Source: Identification of the catalytic residues in family 52 glycoside hydrolase, a beta-xylosidase from Geobacillus stearothermophilus T-6 (PMID 12738774).
  H2O + 3-Nitrophenyl-beta-D-xylopyranoside => 3-Nitrophenol + D-Xylose; recombinant; pH 7, 40 °C; kcat 41 s^-1, kcat/Km(3-Nitrophenyl-beta-D-xylopyranoside) 4.7e+04 M^-1 s^-1, Km(3-Nitrophenyl-beta-D-xylopyranoside) 0.00087 M
  H2O + 3-Nitrophenyl-beta-D-xylopyranoside => D-Xylose + 3-Nitrophenol
  3-Nitrophenyl-beta-D-xylopyranoside + H2O => 3-Nitrophenol + D-Xylose
Thermoanaerobacter saccharolyticum: xylan 1,4-beta-xylosidase (EC 3.2.1.37), xynB (P36906). Source: A Case for Reverse Protonation: Identification of Glu160 as an Acid/Base Catalyst in Thermoanaerobacterium saccharolyticum beta-Xylosidase and Detailed Kinetic Analysis of a Site-Directed Mutant (PMID 12146939).
  3-Nitrophenyl-beta-D-xylopyranoside + H2O => D-Xylose + 3-Nitrophenol; rate law Michaelis-Menten; recombinant; pH 5.5, 37 °C; kcat 11 s^-1, concentration(3-Nitrophenyl-beta-D-xylopyranoside) 2.1e-05 to 0.00105 M, pKa 8.39, kcat/Km(3-Nitrophenyl-beta-D-xylopyranoside) 7.3e+04 M^-1 s^-1, Km(3-Nitrophenyl-beta-D-xylopyranoside) 0.00015 M
  3-Nitrophenyl-beta-D-xylopyranoside + H2O => 3-Nitrophenol + D-Xylose